Pathway figure: Extracellular PEPD induced expression of the B1-integrin receptor and IGF-1R signaling proteins in control and “scratched” fibroblast models
Paper: Extracellular Prolidase (PEPD) Induces Anabolic Processes through EGFR, β1-integrin, and IGF-1R Signaling Pathways in an Experimental Model of Wounded Fibroblasts. Weronika Baszanowska, et al. Int J Mol Sci. 2021 Jan;22(2):942. PMC7833428, F4
Possible Homo sapiens genes, matched automatically to the figure's text: SAMD9L, PEPD, IGF1R, GRB2, GAPDH, SHE

Caption: Extracellular PEPD induced expression of the β1-integrin receptor and IGF-1R signaling proteins in control and “scratched” fibroblast models. (A) The proteins of β1-integrin receptor and IGF-1R downstream signaling pathways, FAK, Grb2, and (C) NF-ĸβ and ERK1/2 were analyzed by Western blot in lysates of PEPD-treated fibroblasts (50, and 100 nM). Representative blot images were shown (densitometry of protein stains is presented under protein bands as a ratio versus control; ). GAPDH was used as a loading control. (B) Illustration of the β1-integrin receptor-downstream signaling pathway. Created with BioRender.com.
